An enzyme class
Reactions measured:
- 2-Hydroxymuconate <-> (Z)-5-Oxohex-2-enedioate
- 3-(4-Hydroxyphenyl)pyruvate <-> 4-Hydroxy-enol-phenylpyruvate
- 2-Hydroxy-2,4-pentadienoate <-> 2-Oxo-4-pentenoate
- Phenylpyruvate <-> Enol-Phenylpyruvate
- 2-Oxohept-3-enedioate <-> 2-Hydroxyhepta-2,4-dienedioate
- (2E)-2-Hydroxypenta-2,4-dienoic acid <-> 2-Oxopent-3-enoate
- (2E,4Z)-5-Chloro-2-hydroxypenta-2,4-dienoic acid <-> 5-Chloro-2-oxo-3-pentenoate
- (2E,4Z)-5-Bromo-2-hydroxypenta-2,4-dienoic acid <-> 5-Bromo-2-oxo-3-pentenoate
- (2E)-2-Hydroxypenta-2,4-dienoic acid <-> 2-Oxo-4-pentenoate
- (2E,4Z)-5-Chloro-2-hydroxypenta-2,4-dienoic acid <-> 5-Chloro-2-oxo-4-pentenoate
- (2E,4Z)-5-Bromo-2-hydroxypenta-2,4-dienoic acid <-> 5-Bromo-2-oxo-4-pentenoate
- (2E,4Z)-5-Fluoro-2-hydroxypenta-2,4-dienoic acid <-> 5-Fluoro-2-oxo-4-pentenoate
- (4Z)-5-Chloro-2-hydroxymuconate <-> (4Z)-5-Chloro-2-oxo-4-hexenedioate
- (4Z)-5-Bromo-2-hydroxymuconate <-> (4Z)-5-Bromo-2-oxo-4-hexenedioate
- (4Z)-5-Fluoro-2-hydroxymuconate <-> (4Z)-5-Fluoro-2-oxo-4-hexenedioate

EC 5.3.2.6, 2-hydroxymuconate tautomerase (SABIO-RK enzyme)
Other names: EC Classification 5.3.2.6
Class: Isomerases > Intramolecular oxidoreductases > Interconverting keto- and enol- groups